Organism: Coxiella burnetii (strain RSA 331 / Henzerling II)

Member: Glycerol-3-phosphate dehydrogenase [NAD(P)+], gene gpsA (COXBURSA331_A1701), UniProt A9N956, EC 1.1.1.94
  dihydroxyacetone phosphate + NADH + H(+) => sn-glycerol 3-phosphate + NAD(+) [RHEA:11092]
  dihydroxyacetone phosphate + NADPH + H(+) => sn-glycerol 3-phosphate + NADP(+) [RHEA:11096]
  Location: Cytoplasm
  Function: Catalyzes the reduction of the glycolytic intermediate dihydroxyacetone phosphate (DHAP) to sn-glycerol 3-phosphate (G3P), the key precursor for phospholipid synthesis.
  Evidence for the pathway: by sequence model

Pathway: glycerophospholipid metabolism (membrane lipid metabolism) in Coxiella burnetii (strain RSA 331 / Henzerling II).
